Caption: A proposed model of the regulatory network of SlAATP in starch accumulation. Biosynthesis pathway is shown with solid arrows and regulatory interactions with broken arrows. Upwards arrow indicates up-regulation of the relative enzyme encoding genes
Paper: A tomato plastidic ATP/ADP transporter gene SlAATP increases starch content in transgenic Arabidopsis. Feibing Wang, et al. Physiol Mol Biol Plants. 2016 Oct;22(4):497-506. PMC5120046, F10
Pathway figure: A proposed model of the regulatory network of SlAATP in starch accumulation
